An enzyme class
Reactions measured:
- H2O + Isochorismate <-> Pyruvate + 2,3-Dihydro-2,3-dihydroxybenzoate
- H2O + cis-3-((1-Carboxyethenyl)oxy)-4-cyclohexene-1-carboxylic acid <-> Pyruvate + 4-Cyclohexene-3-hydroxy-1-carboxylic acid
- H2O + 4,5-Dihydroisochorismate <-> Pyruvate + 2,3-Dihydroxy-6-cyclohexene-1-carboxylic acid
- H2O + 3-((1-Carboxyethenyl)oxy)cyclohepta-1,6-diene-1-carboxylate <-> Pyruvate + Cyclohepta-3-hydroxy-1,6-diene-1-carboxylate
- H2O + 3-((1-Carboxyethenyl)oxy)-1-cyclohexene-1-carboxylic acid <-> Pyruvate + 1-Cyclohexene-3-hydroxy-1-carboxylic acid

EC 3.3.2.1, isochorismatase (SABIO-RK enzyme)
Other names: isochorismate pyruvate-hydrolase; 2,3-dihydro-2,3-dihydroxybenzoate synthase; 2,3-dihydroxy-2,3-dihydrobenzoate synthase; 2,3-dihydroxy-2,3-dihydrobenzoic synthase
Class: Hydrolases > Acting on ether bonds > Ether hydrolases